EC 3.4.11.19: D-stereospecific aminopeptidase

Class: Hydrolases (EC 3.-.-.-) > Acting on peptide bonds (peptidases) (EC 3.4.-.-) > Aminopeptidases (EC 3.4.11.-)
Reaction catalysed:
- Release of an N-terminal D-amino acid from a peptide, Xaa-|-Yaa-, in which Xaa is preferably D-Ala, D-Ser or D-Thr. D-amino acid amides and methyl esters also are hydrolyzed, as is glycine amide
Comments:
- A thiol-dependent peptidase known from the bacterium Ochrobactrum anthropi.
- A homolog of EC 3.4.16.4.
- Not metal dependent; probably has serine at the active center.
- Belongs to peptidase family S12.

Swiss-Prot proteins (15 in 15 organisms):
- Brucella abortus (strain 2308): dap (Q2YLB4)
- Brucella abortus (strain S19): dap (B2SD81)
- Brucella abortus biovar 1 (strain 9-941): dap (Q579G4)
- Brucella anthropi (Ochrobactrum anthropi): dap (Q9ZBA9)
- Brucella anthropi (strain ATCC 49188 / DSM 6882 / CCUG 24695 / JCM 21032 / LMG 3331 / NBRC 15819 / NCTC 12168 / Alc 37) (Ochrobactrum anthropi): dap (A6WYS5)
- Brucella canis (strain ATCC 23365 / NCTC 10854 / RM-666): dap (A9MCM7)
- Brucella melitensis biotype 1 (strain ATCC 23456 / CCUG 17765 / NCTC 10094 / 16M): dap (Q8YD27)
- Brucella melitensis biotype 2 (strain ATCC 23457): dap (C0RM93)
- Brucella ovis (strain ATCC 25840 / 63/290 / NCTC 10512): dap (A5VVL2)
- Brucella suis (strain ATCC 23445 / NCTC 10510): dap (A9WVV8)
- Brucella suis biovar 1 (strain 1330): dap (Q8FV99)
- Cereibacter sphaeroides (strain ATCC 17023 / DSM 158 / JCM 6121 / CCUG 31486 / LMG 2827 / NBRC 12203 / NCIMB 8253 / ATH 2.4.1.) (Rhodobacter sphaeroides): dap (Q3IX78)
- Cereibacter sphaeroides (strain ATCC 17029 / ATH 2.4.9) (Rhodobacter sphaeroides): dap (A3PRU3)
- Cereibacter sphaeroides (strain KD131 / KCTC 12085) (Rhodobacter sphaeroides): dap (B9KTA6)
- Gluconobacter oxydans (strain 621H) (Gluconobacter suboxydans): dap (Q5FRJ7)
